Text mining of the figure suggests these Homo sapiens genes: TNKS, APC, CTNNB1, GSK3B

Caption: Axin/TNKS binding contributes to the nuclear translocation of β-catenin and the further activation of the WNT pathway in Amot-p130 negative cells (left). Amot-p130/TNKS binding allows Axin to form β-catenin-destruction complexes, leading to the phosphorylation and ubiquitination-mediated degradation of β-catenin, thereby inactivating WNT signaling in Amot-p130 positive cells (right). TNKS, tankyrase
Paper: Angiomotin-p130 inhibits β-catenin stability by competing with Axin for binding to tankyrase in breast cancer. Jiao Yang, et al. Cell Death Dis. 2019 Mar;10(3):179. PMC6385204, Fig. 7
Pathway figure: Angiomotin-p130 inhibits Beta-catenin stability by competing with Axin for binding to tankyrase in breast cancer
